DNA damage tolerance pathway (DDT): lesions (yellow Square) in the DNA template blocks progression of high-fidelity replicative polymerase resulting in stalled replication forks
DNA damage tolerance: a double-edged sword guarding the genome. Gargi Ghosal, et al. Transl Cancer Res. 2013;2(3):107-129. PMC3779140, F3

DNA damage tolerance pathway (DDT): lesions (yellow Square) in the DNA template blocks progression of high-fidelity replicative polymerase resulting in stalled replication forks. DNA damage tolerance mechanism mediates bypass of lesions by replicating over damaged DNA by low-fidelity DNA polymerases (translesion synthesis) or using the undamaged sister chromatid as a template (template switching). Template switching is mediated by structural rearrangement of the replication fork either by recombination or fork reversal. The key regulator of DDT pathway is the modification of PCNA. Under undamaged conditions replicative polymerase binds to unmodified PCNA during DNA replication. Upon genotoxic stress, PCNA is ubiquitinated at K164 to initiate DNA damage tolerance pathways. Monoubiquitination of PCNA promotes translesion synthesis, while polyubiquitination facilitates template switching. PCNA is monoubiquitinated by RAD18-RAD6 E3-ligase and polyubiquitinated by Rad5 (human homologue, SHPRH or HLTF). Following lesion bypass Usp1 deubiquitinates PCNA, thereby facilitating loading of the replicative polymerase to resume DNA synthesis

Text mining of the figure suggests these Homo sapiens genes: RAD18, PCNA, USP1, POLG, POLN
Text mining of the figure suggests these Mus musculus genes: Rad18, Pcna, Usp1, Polg, Poln
